Organism: Homo sapiens
Source: PhosphoSitePlus regulatory sites

Modified sites with a known effect (3):
- S555 phosphorylation: AEGERRGsLAFIRSP | function: receptor internalization, induced; ubiquitination; activity, inhibited | process: endocytosis, induced; signaling pathway regulation | note: Decrease cell surface expression;  Gastrin-CCKBR signal transduction pathway | PMID 23275470; 38047302
- S563 phosphorylation: LAFIRSPsTDNVVNV | function: ubiquitination; activity, inhibited | PMID 38047302
- S663 phosphorylation: TMRKRLEsFKSTKLG | function: intracellular localization | note: trafficking of NHE3 to the apical membrane | PMID 25855080

Protein: SLC9A3 (solute carrier family 9 member A3)
Protein type: Membrane protein, integral; Membrane protein, multi-pass; Transporter; Transporter, SLC family
UniProt: P48764
